Organism: Homo sapiens

Steps:

(1) Defective LFNG does not transfer GlcNAc to Pre-NOTCH
The Fringe family (CAZy family GT31) of glycosyltransferases in mammals includes LFNG (lunatic fringe; MIM:602576), MFNG (manic fringe; MIM:602577) and RFNG (radical fringe; MIM:602578). Fringe enzymes function in the Golgi apparatus where they initiate the elongation of O -inked fucose on fucosylated peptides by the addition of a beta-1,3-N-acetylglucosaminyl group (GlcNAc) (Moloney et al. 2000). Fringe enzymes elongate conserved O fucosyl residues conjugated to EGF repeats of NOTCH, modulating NOTCH activity (Cohen et al. 1997, Johnston et al. 1997) by decreasing the affinity of NOTCH extracellular domain for JAG ligands (Bruckner et al. 2000).
The spondylocostal dysostoses (SCDs) are a group of disorders that arise during embryonic development by a disruption of somitogenesis. The Notch signalling pathway is essential for somitogenesis, the precursors of vertebra and associated musculature. Defects in one of the Fringe enzymes, beta-1,3-N-acetylglucosaminyltransferase lunatic fringe (LFNG), can cause spondylocostal dysostosis, autosomal recessive 3 (SCDO3; MIM:609813), a condition of variable severity associated with vertebral and rib segmentation defects (Sparrow et al. 2006). The missense mutation F188L can result in SCDO3 by not being able to modulate Notch activity (Sparrow et al. 2006).
Failed reaction: it does not take place, and no products form. Normal inputs: UDP-GlcNAc [Golgi lumen] + Glc,Fuc-Pre-NOTCH [Golgi membrane]
Defective catalyst: LFNG F188L [Golgi membrane], lacking its normal O-fucosylpeptide 3-beta-N-acetylglucosaminyltransferase activity (EC 2.4.1.222)
Where:
  UDP-GlcNAc = UDP-N-acetyl-alpha-D-glucosamine(2-)
  Glc,Fuc-Pre-NOTCH = any of Glc,Fuc-Pre-NOTCH1 {O-fucosyl-L-threonine at 73, O-fucosyl-L-threonine at 116, O-fucosyl-L-threonine at 232, O-fucosyl-L-threonine at 311, O-fucosyl-L-threonine at 349, O-fucosyl-L-threonine at 466, O-fucosyl-L-threonine at 617, O-fucosyl-L-threonine at 692, O-fucosyl-L-threonine at 767, O-fucosyl-L-threonine at 805, O-fucosyl-L-serine at 883, O-fucosyl-L-serine at 921, O-fucosyl-L-threonine at 997, O-fucosyl-L-threonine at 1035, O-fucosyl-L-threonine at 1159, O-fucosyl-L-threonine at 1197, O-fucosyl-L-threonine at 1243, O-fucosyl-L-threonine at 1362, O-fucosyl-L-threonine at 1402, O-glucosyl-L-serine at 146, O-glucosyl-L-serine at 378, O-glucosyl-L-serine at 458, O-glucosyl-L-serine at 496, O-glucosyl-L-serine at 534, O-glucosyl-L-serine at 609, O-glucosyl-L-serine at 647, O-glucosyl-L-serine at 722, O-glucosyl-L-serine at 759, O-glucosyl-L-serine at 797, O-glucosyl-L-serine at 1027, O-glucosyl-L-serine at 1065, O-glucosyl-L-serine at 1189, O-glucosyl-L-serine at 1273}, Glc,Fuc-Pre-NOTCH2, Glc,Fuc-Pre-NOTCH3, Glc,Fuc-Pre-NOTCH4
  Glc,Fuc-Pre-NOTCH2: with O-fucosyl-L-threonine at 78, O-fucosyl-L-threonine at 120, O-fucosyl-L-threonine at 158, O-fucosyl-L-threonine at 197, O-fucosyl-L-threonine at 235, O-fucosyl-L-threonine at 314, O-fucosyl-L-threonine at 352, O-fucosyl-L-threonine at 470, O-fucosyl-L-threonine at 696, O-fucosyl-L-threonine at 771, O-fucosyl-L-threonine at 809, O-fucosyl-L-serine at 925, O-fucosyl-L-threonine at 963, O-fucosyl-L-threonine at 1001, O-fucosyl-L-threonine at 1039, O-fucosyl-L-threonine at 1077, O-fucosyl-L-threonine at 1163, O-fucosyl-L-threonine at 1201, O-fucosyl-L-threonine at 1318, O-glucosyl-L-serine at 150, O-glucosyl-L-serine at 381, O-glucosyl-L-serine at 462, O-glucosyl-L-serine at 500, O-glucosyl-L-serine at 538, O-glucosyl-L-serine at 613, O-glucosyl-L-serine at 651, O-glucosyl-L-serine at 688, O-glucosyl-L-serine at 726, O-glucosyl-L-serine at 763, O-glucosyl-L-serine at 801, O-glucosyl-L-serine at 879, O-glucosyl-L-serine at 955, O-glucosyl-L-serine at 1031, O-glucosyl-L-serine at 1155, O-glucosyl-L-serine at 1270
  Glc,Fuc-Pre-NOTCH3: with O-fucosyl-L-threonine at 173, O-fucosyl-L-threonine at 211, O-fucosyl-L-threonine at 250, O-fucosyl-L-threonine at 290, O-fucosyl-L-threonine at 328, O-fucosyl-L-threonine at 445, O-fucosyl-L-serine at 671, O-fucosyl-L-threonine at 748, O-fucosyl-L-serine at 863, O-fucosyl-L-threonine at 938, O-fucosyl-L-threonine at 1098, O-fucosyl-L-serine at 1136, O-fucosyl-L-threonine at 1181, O-fucosyl-L-serine at 1349, O-glucosyl-L-serine at 84, O-glucosyl-L-serine at 125, O-glucosyl-L-serine at 357, O-glucosyl-L-serine at 437, O-glucosyl-L-serine at 475, O-glucosyl-L-serine at 513, O-glucosyl-L-serine at 588, O-glucosyl-L-serine at 626, O-glucosyl-L-serine at 663, O-glucosyl-L-serine at 740, O-glucosyl-L-serine at 893, O-glucosyl-L-serine at 968, O-glucosyl-L-serine at 1128, O-glucosyl-L-serine at 1252
  Glc,Fuc-Pre-NOTCH4: with O-fucosyl-L-threonine at 40, O-fucosyl-L-serine at 79, O-fucosyl-L-serine at 210, O-fucosyl-L-threonine at 248, O-fucosyl-L-threonine at 290, O-fucosyl-L-threonine at 331, O-fucosyl-L-threonine at 369, O-fucosyl-L-serine at 451, O-fucosyl-L-threonine at 489, O-fucosyl-L-serine at 603, O-fucosyl-L-threonine at 705, O-fucosyl-L-serine at 743, O-fucosyl-L-threonine at 781, O-fucosyl-L-threonine at 820, O-fucosyl-L-threonine at 944, O-fucosyl-L-threonine at 982, O-fucosyl-L-threonine at 1060, O-fucosyl-L-serine at 1145, O-glucosyl-L-serine at 481, O-glucosyl-L-serine at 519, O-glucosyl-L-serine at 557, O-glucosyl-L-serine at 595, O-glucosyl-L-serine at 697, O-glucosyl-L-serine at 735, O-glucosyl-L-serine at 974, O-glucosyl-L-serine at 1052
References, PMID: 9207795, 9187150, 10734111, 16385447, 10935637

Participating genes (5): LFNG, NOTCH1, NOTCH2, NOTCH3, NOTCH4

Name of the pathway: Defective LFNG causes SCDO3
Reactome R-HSA-5083630

Parent pathway: Diseases associated with O-glycosylation of proteins

The Fringe family (CAZy family GT31) of glycosyltransferases in mammals includes LFNG (lunatic fringe; MIM:602576), MFNG (manic fringe; MIM:602577) and RFNG (radical fringe; MIM:602578). Fringe enzymes function in the Golgi apparatus where they initiate the elongation of O-linked fucose on fucosylated peptides by the addition of a beta 1,3 N-acetylglucosaminyl group (GlcNAc) (Moloney et al. 2000). Fringe enzymes elongate conserved O fucosyl residues conjugated to EGF repeats of NOTCH, modulating NOTCH activity (Cohen et al. 1997, Johnston et al. 1997) by decreasing the affinity of NOTCH extracellular domain for JAG ligands (Bruckner et al. 2000).
The spondylocostal dysostoses (SCDs) are a group of disorders that arise during embryonic development by a disruption of somitogenesis. The Notch signalling pathway is essential for somitogenesis, the precursors of vertebra and associated musculature. Defects in one of the Fringe enzymes, beta-1,3-N-acetylglucosaminyltransferase lunatic fringe (LFNG), can cause spondylocostal dysostosis, autosomal recessive 3 (SCDO3, MIM:609813), a condition of variable severity associated with vertebral and rib segmentation defects (Sparrow et al. 2006).
References, PMID: 9207795, 9187150, 16385447, 10935637